MNXR198520: UMP:diphosphate phospho-alpha-D-ribosyltransferase

Reaction: 5-phospho-alpha-D-ribose 1-diphosphate (MNXM1104453) + Uracil (MNXM1368457) = UMP (MNXM1104823) + diphosphate (MNXM11)
Mass and charge balanced.
EC numbers: 2.4.2.9 (uracil phosphoribosyltransferase)

The same reaction in each source database:
- ModelSEED rxn00711 (UMP:diphosphate phospho-alpha-D-ribosyltransferase; R00966; UMP diphosphorylase; UMP pyrophosphorylase; UMP:pyrophosphate phosphoribosyltransferase; UPRTase; uracil phosphoribosyltransferase; uracil phosphoribosyltransferase (r); uracilphosphoribosyltransferase; uridine 5'-phosphate pyrophosphorylase; uridine monophosphate pyrophosphorylase; uridylate pyrophosphorylase; uridylic pyrophosphorylase): PPi + H+ + UMP = Uracil + PRPP
- ModelSEED rxn29942 (UMP diphosphorylase; UMP pyrophosphorylase; UMP:diphosphate phospho-alpha-D-ribosyltransferase; UMP:pyrophosphate phosphoribosyltransferase; UPRTase; URACIL-PRIBOSYLTRANS-RXN.d; uracil phosphoribosyltransferase; uracil phosphoribosyltransferase (r); uracilphosphoribosyltransferase; uridine 5'-phosphate pyrophosphorylase; uridine monophosphate pyrophosphorylase; uridylate pyrophosphorylase; uridylic pyrophosphorylase): PPi + H+ + UMP = Uracil + PRPP
